Reaction: NADP(+) (MNXM5) + 11-methyl-3-hydroxy-dodecanoyl-ACP (MNXM9670) = NADPH (MNXM738702) + 11-methyl-3-oxo-dodecanoyl-ACP (MNXM9671)
Not balanced or not checked.

The same reaction in each source database:
- ModelSEED: NADPH + H+ + 11-methyl-3-oxo-dodecanoyl-ACP = NADP + 11-methyl-3-hydroxy-dodecanoyl-ACP

Names: 11-methyl-3-oxo-dodecanoyl-ACP:NADP+ oxidoreductase
EC numbers: 1.1.1.0
Source identifiers: ModelSEED rxn05397
MetaNetX MNXR134894
